Text mining of the figure suggests these Homo sapiens genes: MAEL, MAL, GMPS, ENO1, CIT, GPT2, MAG, CDS1, ERG, POT1

Caption: Network of actual biochemical pathways constructed for S. stipitis wild and M12 type grown on glycerol. The network is mainly constructed on the base and data analysis given by Prielhofer et al. () for P. pastoris grown on excess of glycerol. The data from Ivashov et al. (, ), Klug (), Tae Myoung et al. (19), Wei et al. () and Zhang et al. () were also implemented in this network. Metabolites: AAD=acetaldehyde, ACO=aconitate, AKG=α-ketoglutarate, CIT=citrate, DAG=diacylglycerols, 1-acyl DHAP=1-acyl dihydroxyacetone phosphate, DHAP=dihydroxyacetone phosphate, F-1,6-biP=fructose 1,6-bisphosphate, Fru-6-P=fructose 6-phosphate, FFA=free fatty acids, FUM=fumarate, G-3-P=glycerol 3-phosphate, GA-3-P=glyceraldehyde 3-phosphate, Glu-6-P=glucose 6-phosphate, GLYO=glyoxylate, ICIT=isocitrate, lyso-PA=lysophosphatidic acid, MAG=monoacylglycerols, MAL=malate, OAA=oxaloacetate, 1,3-bPG=1,3-bisphosphoglycerate, 2-P-G=2-phosphoglycerate, 3-P-G=3-phosphoglycerate, PEP=phosphoenolpyruvate, PPP=pentose phosphate pathway, PUFA=polyunsaturated fatty acids, PYR=pyruvate, SUC=succinate, SUC-CoA=succinyl-coenzyme A, TAG=triacylglycerols. Enzymes: ACO1/2=aconitase, ACS1=acetyl-coA synthetase, ALD4=mitochondrial aldehyde dehydrogenase, ARE2=acyl-CoA:sterol acyltransferase, CDC19=pyruvate kinase, CDS1=phosphatidate cytidylyltransferase, CIT1=citrate synthase, DAL7=malate synthase, DGA1=diacylglycerol acyltransferase, DPP1=diacylglycerol pyrophosphate (DGPP) phosphatase, ENO1=enolase I, ERG PROTEINS=enzymes involved in ergosterol synthesis, FAA1=long chain fatty acyl-CoA synthetase, FAA2=medium chain fatty acyl-CoA synthetase, FAD3=ω-3 desaturase, FAD12=Δ12-fatty acid desaturase, FAT1=very long chain fatty acyl-CoA synthetase and long chain fatty acid transportase, FBA1-1/1-2=fructose 1,6-bisphosphate aldolase, FBP1=fructose-1,6-bisphosphatase, FOX2=multifunctional enzyme of the peroxisomal fatty acid β-oxidation pathway (it has 3-hydroxyacyl-CoA dehydrogenase and enoyl-CoA hydratase activities), FUM1=fumarase, GPD1=glycerol-3-phosphate dehydrogenase, GPM1/3=phosphoglycerate mutase, GPT2=glycerol 3-phosphate/dihydroxyacetone phosphate dual substrate-specific sn-1 acyltransferase, GUT1=glycerol kinase, GUT2=glycerol-3-phosphate dehydrogenase, HXK1=hexokinase, ICL1=isocitrate lyase, IDH1/2=isocitrate dehydrogenase, KGD1=α-ketoglutarate dehydrogenase complex, KGD2=dihydrolipoyl transsuccinylase, LSC1=succinyl-CoA ligase, LRO1=diacylglycerol acyltransferase, MAE1=mitochondrial malic enzyme, MDH1=mitochondrial malate dehydrogenase, MDH3=malate dehydrogenase, OLE1=Δ9-fatty acid desaturase, PAH1=Mg2+-dependent phosphatidate (PA) phosphatase, PCK1=phosphoenolpyruvate carboxykinase, PDA1=E1 α subunit of the pyruvate dehydrogenase (PDH) complex, PFK1/2=phosphofructokinase, PGI1=phosphoglucose isomerase, PGK1=3-phosphoglycerate kinase, POT1=3-ketoacyl-CoA thiolase, POX1=Fatty-acyl coenzyme A oxidase, PYC2=pyruvate carboxylase, SCT1=glycerol 3-phosphate/dihydroxyacetone phosphate dual substrate-specific sn-1 acyltransferase, SDH 2/4=succinate dehydrogenase, SLC1=1-acyl-sn-glycerol-3-phosphate acyltransferase, TAM41=mitochondrial phosphatidate cytidylyltransferase (CDP-DAG synthase), TGL1=steryl ester hydrolase, TGL3/4=triacylglycerol lipase, TPI1=triose phosphate isomerase, TDH3=glyceraldehyde-3-phosphate dehydrogenase, YJU3=monoglyceride lipase (MGL)
Paper: Lipid Composition of Sheffersomyces stipitis M12 Strain Grown on Glycerol as a Carbon Source. Stela Križanović, et al. Food Technol Biotechnol. 2020 Jun;58(2):203-213. PMC7416122, F2
Pathway figure: Network of actual biochemical pathways constructed for S
